Regulated entity: DPM complex
Type: complex
Organism: Homo sapiens
Identifier: SIGNOR-C289
Members: DPM1, DPM2, DPM3

Curated causal relations that act on it:
- DPM1 (Dolichol-phosphate mannosyltransferase subunit 1) is a component of DPM complex (complex).
  Evidence (PMID 10835346; Homo sapiens): Human dolichol-phosphate-mannose synthase consists of three subunits, DPM1, DPM2 and DPM3.
- DPM2 (Dolichol phosphate-mannose biosynthesis regulatory protein) is a component of DPM complex (complex).
  Evidence (PMID 10835346; Homo sapiens): Human dolichol-phosphate-mannose synthase consists of three subunits, DPM1, DPM2 and DPM3.
- DPM3 (Dolichol-phosphate mannosyltransferase subunit 3) is a component of DPM complex (complex).
  Evidence (PMID 10835346; Homo sapiens): Human dolichol-phosphate-mannose synthase consists of three subunits, DPM1, DPM2 and DPM3.